oxalate degradation IV (MetaCyc pathway; reactions matched in BKMS-react)

- oxalate oxidase (EC 1.2.3.4): oxalate + O2 = 2 CO2 + H2O2
   note: natural substrates
   ids: KEGG R00273; MetaCyc OXALATE-OXIDASE-RXN; SABIO-RK 774; BRENDA BR29430
Gene names in square brackets are Swiss-Prot proteins with that EC number.